BioModels BIOMD0000000422: Middleton2012_GibberellinSignalling

Organism: Arabidopsis
Publication: PMID 22523240
Annotated as: GO:0010476

This model is from the article:
Mathematical modeling elucidates the role of transcriptional feedback in gibberellin signaling.
Middleton AM , Úbeda-Tomás S , Griffiths J , Holman T , Hedden P , Thomas SG , Phillips AL , Holdsworth MJ , Bennett MJ , King JR, Owen MR Proc. Natl. Acad. Sci. U.S.A. 2012 May; 109(19): 7571-6 22523240 ,
Abstract:
The hormone gibberellin (GA) is a key regulator of plant growth. Many of the components of the gibberellin signal transduction [e.g., GIBBERELLIN INSENSITIVE DWARF 1 (GID1) and DELLA], biosynthesis [e.g., GA 20-oxidase (GA20ox) and GA3ox], and deactivation pathways have been identified. Gibberellin binds its receptor, GID1, to form a complex that mediates the degradation of DELLA proteins. In this way, gibberellin relieves DELLA-dependent growth repression. However, gibberellin regulates expression of GID1, GA20ox, and GA3ox, and there is also evidence that it regulates DELLA expression. In this paper, we use integrated mathematical modeling and experiments to understand how these feedback loops interact to control gibberellin signaling. Model simulations are in good agreement with in vitro data on the signal transduction and biosynthesis pathways and in vivo data on the expression levels of gibberellin-responsive genes. We find that GA-GID1 interactions are characterized by two timescales (because of a lid on GID1 that can open and close slowly relative to GA-GID1 binding and dissociation). Furthermore, the model accurately predicts the response to exogenous gibberellin after a number of chemical and genetic perturbations. Finally, we investigate the role of the various feedback loops in gibberellin signaling. We find that regulation of GA20ox transcription plays a significant role in both modulating the level of endogenous gibberellin and generating overshoots after the removal of exogenous gibberellin. Moreover, although the contribution of other individual feedback loops seems relatively small, GID1 and DELLA transcriptional regulation acts synergistically with GA20ox feedback.

Compartments: default (size 1) GO:0005623

Species
- GA4: symbol s1; initial 0.01; CHEBI:32902
- GID: symbol s2; initial 0.01; UniProt Q9MAA7 GID1A
- DELLA: symbol s16; initial 0.01; UniProt Q9LQT8 GAI
- DELLA_U: symbol s22; initial 0.01; UniProt Q9LQT8 GAI
- GA12: symbol s23; initial 0.01; CHEBI:30088
- GA15: symbol s24; initial 0.01; CHEBI:29590
- GA24: symbol s25; initial 0.01; CHEBI:32906
- GA9: symbol s26; initial 0.01; CHEBI:29605
- GA20ox: symbol s27; initial 0.01; KEGG ath:AT4G25420
- GA3ox: symbol s28; initial 0.01; KEGG ath:AT4G21690
- ga20ox: symbol s39; initial 0.01; KEGG ath:AT4G25420
- della: symbol s40; initial 0.01; UniProt Q9LQT8 GAI
- ga3ox: symbol s41; initial 0.01; KEGG ath:AT4G21690
- gid: symbol s42; initial 0.01; UniProt Q9MAA7 GID1A
- GA4-GID: symbol s65; initial 0.01; CHEBI:32902; UniProt Q9MAA7 GID1A
- GA9-GA3ox: symbol s29; initial 0.01; CHEBI:29605; KEGG ath:AT4G21690
- GA24-GA20ox: symbol s30; initial 0.01; CHEBI:32906; KEGG ath:AT4G25420
- GA15-GA20ox: symbol s31; initial 0.01; CHEBI:29590; KEGG ath:AT4G25420
- GA12-GA20ox: symbol s32; initial 0.01; CHEBI:30088; KEGG ath:AT4G25420
- GA4-GID-closed: symbol s62; initial 0.01; CHEBI:32902; UniProt Q9MAA7 GID1A
- GA12_source: symbol s3; initial 0; fixed
- GA3ox_source: symbol s5; initial 0; fixed
- GA20ox_source: symbol s6; initial 0; fixed
- DELLA_source: symbol s7; initial 0; fixed
- GID_source: symbol s33; initial 0; fixed
- ga20ox_source: symbol s11; initial 0; fixed
- gid_source: symbol s15; initial 0; fixed
- della_source: symbol s34; initial 0; fixed
- ga3ox_source: symbol s35; initial 0; fixed
- GA4-GID-DELLA2: symbol s36; initial 0.01; CHEBI:32902; UniProt Q9MAA7 GID1A; UniProt Q9LQT8 GAI
- GA4-GID-DELLA1: symbol s45; initial 0.01; CHEBI:32902; UniProt Q9LQT8 GAI; UniProt Q9MAA7 GID1A
- GA4_source: symbol s66; initial 0; fixed
- sa5_degraded: symbol s67; initial 0; fixed
- sa6_degraded: symbol s68; initial 0; fixed
- sa7_degraded: symbol s69; initial 0; fixed
- sa8_degraded: symbol s70; initial 0; fixed
- sa1_degraded: symbol s71; initial 0; fixed

Reactions
1. GA4-GID association: GA4 + GID => GA4-GID
   modifiers: GA4, GID
   rate = la * s1 * s2
   with la = 1.35 substance
2. GA4.GID dissociation: GA4-GID => GA4 + GID
   modifier: GA4-GID
   rate = ld * s65
   with ld = 2.84315 substance
3. GA4.GID-DELLA1 association: GA4-GID-closed + DELLA => GA4-GID-DELLA1
   modifiers: GA4-GID-closed, DELLA
   rate = ua1 * s62 * s16
   with ua1 = 10 substance
4. GA4.GID.DELLA1 dissociation: GA4-GID-DELLA1 => GA4-GID-closed + DELLA
   modifier: GA4-GID-DELLA1
   rate = ud1 * s45
   with ud1 = 0.133045 substance
5. DELLA ubiquitination: GA4-GID-DELLA1 => GA4-GID-closed + DELLA_U
   modifier: GA4-GID-DELLA1
   rate = um * s45
   with um = 6.92209 substance
6. GA12 supply: GA12_source => GA12
   rate = omegaGA12
7. GA12-GA20ox association: GA12 + GA20ox => GA12-GA20ox
   modifiers: GA12, GA20ox
   rate = ka12 * s23 * s27
   with ka12 = 2904.12 substance
8. GA12.GA20ox dissociation: GA12-GA20ox => GA12 + GA20ox
   modifier: GA12-GA20ox
   rate = kd12 * s32
   with kd12 = 2.67299 substance
9. GA15 production: GA12-GA20ox => GA20ox + GA15
   modifier: GA12-GA20ox
   rate = km12 * s32
   with km12 = 198.804 substance
10. GA15-GA20ox association: GA15 + GA20ox => GA15-GA20ox
   modifiers: GA15, GA20ox
   rate = ka15 * s24 * s27
   with ka15 = 2073.22 substance
11. GA15.GA20ox dissociation: GA15-GA20ox => GA15 + GA20ox
   modifier: GA15-GA20ox
   rate = kd15 * s31
   with kd15 = 0.00882784 substance
12. GA24 production: GA15-GA20ox => GA20ox + GA24
   modifier: GA15-GA20ox
   rate = km15 * s31
   with km15 = 763.777 substance
13. GA24-GA20ox association: GA24 + GA20ox => GA24-GA20ox
   modifiers: GA24, GA20ox
   rate = ka24 * s25 * s27
   with ka24 = 3099.19 substance
14. GA24.GA20ox dissociation: GA24-GA20ox => GA24 + GA20ox
   modifier: GA24-GA20ox
   rate = kd24 * s30
   with kd24 = 0.0158849 substance
15. GA9 production: GA24-GA20ox => GA20ox + GA9
   modifier: GA24-GA20ox
   rate = km24 * s30
   with km24 = 2.58846 substance
16. GA9-GA3ox association: GA9 + GA3ox => GA9-GA3ox
   modifiers: GA9, GA3ox
   rate = ka9 * s26 * s28
   with ka9 = 2073.22 substance
17. GA9.GA3ox dissociation: GA9-GA3ox => GA9 + GA3ox
   modifier: GA9-GA3ox
   rate = kd9 * s29
   with kd9 = 0.00882784 substance
18. GA4 production: GA9-GA3ox => GA3ox + GA4
   modifier: GA9-GA3ox
   rate = km9 * s29
   with km9 = 763.777 substance
19. GA4.GID lid closing: GA4-GID => GA4-GID-closed
   modifier: GA4-GID
   rate = q * s65
   with q = 0.0251189 substance
20. GA4.GID-Closed lid opening: GA4-GID-closed => GA4-GID
   modifier: GA4-GID-closed
   rate = p * s62
   with p = 0.0776247 substance
21. della translation: DELLA_source => DELLA
   modifiers: della (raises the rate)
   rate = deltaDELLA * s40
   with deltaDELLA = 0.000527749 substance
22. ga20ox translation: GA20ox_source => GA20ox
   modifiers: ga20ox (raises the rate)
   rate = deltaGA20ox * s39
   with deltaGA20ox = 0.19299 substance
23. ga3ox translation: GA3ox_source => GA3ox
   modifiers: ga3ox (raises the rate)
   rate = deltaGA3ox * s41
   with deltaGA3ox = 0.019299 substance
24. gid translation: GID_source => GID
   modifiers: gid (raises the rate)
   rate = deltaGID * s42
   with deltaGID (deltaGA3ox) = 19.299 substance
25. ga20ox transcription (activated by DELLA): ga20ox_source => ga20ox
   modifiers: DELLA (raises the rate)
   rate = muGA20ox * s16 / (s16 + thetaGA20ox)
   with thetaGA20ox = 0.6383 substance
26. gid transcription (activated by DELLA): gid_source => gid
   modifiers: DELLA (raises the rate)
   rate = muGID * s16 / (s16 + thetaGID)
   with thetaGID = 0.00055995 substance
27. della transcription (repressed by DELLA): della_source => della
   modifiers: DELLA (lowers the rate)
   rate = muDELLA * thetaDELLA / (s16 + thetaDELLA)
   with thetaDELLA = 0.01 substance
28. ga3ox transcription (activated by DELLA): ga3ox_source => ga3ox
   modifiers: DELLA (raises the rate)
   rate = muGA3ox * s16 / (s16 + thetaGA3ox)
   with thetaGA3ox = 0.0082 substance
29. della decay: della => della_source
   modifier: della
   rate = muDELLA * s40
30. gid decay: gid => gid_source
   modifier: gid
   rate = muGID * s42
31. ga20ox decay: ga20ox => ga20ox_source
   modifier: ga20ox
   rate = muGA20ox * s39
32. ga3ox decay: ga3ox => ga3ox_source
   modifier: ga3ox
   rate = muGA3ox * s41
33. GA20ox decay: GA20ox => GA20ox_source
   modifier: GA20ox
   rate = gammaGA20ox * s27
   with gammaGA20ox = 3.514 substance
34. GID decay: GID => GID_source
   modifier: GID
   rate = gammaGID * s2
   with gammaGID = 3.514 substance
35. GA3ox decay: GA3ox => GA3ox_source
   modifier: GA3ox
   rate = gammaGA3ox * s28
   with gammaGA3ox = 3.514 substance
36. GA4.GID-DELLA2 association: GA4-GID-closed + DELLA => GA4-GID-DELLA2
   modifiers: GA4-GID-closed, DELLA
   rate = ua2 * s62 * s16
   with ua2 = 316.228 substance
37. GA4.GID.DELLA2 dissociation: GA4-GID-DELLA2 => GA4-GID-closed + DELLA
   modifier: GA4-GID-DELLA2
   rate = ud2 * s36
   with ud2 = 2.8184 substance
38. GA4 supply: GA4_source => GA4
   rate = Pmem * A1 * omegaGA4
   with A1 = 0.0307 substance
39. degradation of GA12: GA12 => sa5_degraded
   modifier: GA12
   rate = muGA * s23
40. degradation of GA15: GA15 => sa6_degraded
   modifier: GA15
   rate = muGA * s24
41. degradation of GA24: GA24 => sa7_degraded
   modifier: GA24
   rate = muGA * s25
42. degradation of GA9: GA9 => sa8_degraded
   modifier: GA9
   rate = muGA * s26
43. degradation of GA4: GA4 => sa1_degraded
   modifier: GA4
   rate = (muGA + Pmem * B1) * s1
   with B1 = 0.00039795 substance

Rules and equations
- omegaGA12 = R * omegaGA12ga13

Parameters
muGA20ox = 0.0477708 substance; muGA3ox = 0.1026 substance; muGID = 0.0457088 substance; muDELLA = 0.0707946 substance; Pmem = 2.66664 substance; muGA = 0.290804 substance; omegaGA4 = 0 substance; tGA4on = 500 substance; tGA4off = 620 substance; appliedGA4 = 2 substance; omegaGA12ga13 = 0.0066028 substance; R = 1 substance

Events
- AddGA4: when time > tGA4on, set omegaGA4 = appliedGA4
- RemoveGA4: when time > tGA4off, set omegaGA4 = 0